Organism: Salmonella paratyphi B (strain ATCC BAA-1250 / SPB7)

Sub-pathway: 7,8-dihydroneopterin triphosphate from GTP
Step 1 of 1: GTP cyclohydrolase 1, gene folE (SPAB_00820), UniProt A9N6K0, EC 3.5.4.16
  GTP + H2O = 7,8-dihydroneopterin 3'-triphosphate + formate + H(+) [RHEA:17473]
  Evidence for the pathway: by sequence model

Pathway: 7,8-dihydroneopterin triphosphate biosynthesis (cofactor biosynthesis) in Salmonella paratyphi B (strain ATCC BAA-1250 / SPB7).
